Smok1 (MGI:MGI:1351488)
Organism: Mus musculus
Type: Gene Ontology causal activity model

Annotated activities:
- Smok1 acts causally upstream of or within protein phosphorylation (occurs in sperm) [direct assay: PMID 10647005]
- Smok1 has protein kinase activity; occurs in sperm [direct assay: PMID 10647005]